CIT (citron (rho-interacting, serine/threonine kinase 21))
Signalling relations curated in SPIKE. Organism: Homo sapiens.

- Upstream: RHOA activates (+) CIT by physical interaction [Schmidt 2007, PMID 17332740]